Zfp37 (MGI:MGI:99181)
Organism: Mus musculus
Type: Gene Ontology causal activity model

Annotated activities:
- Zfp37 acts causally upstream of or within germ cell development [PMID 8660973]
- Zfp37 has zinc ion binding [PMID 8660973]